GPRC5A (G protein-coupled receptor class C group 5 member A)
Homo sapiens, PhosphoSitePlus regulatory sites

Protein type: GPCR, family 3; Membrane protein, integral; Membrane protein, multi-pass; Receptor, GPCR
UniProt: Q8NFJ5

Modified sites with a known effect (4):
- Y317 phosphorylation: EETGDTLyAPYSTHF | process: cell growth, induced | note: Tyrosine phosphorylation inhibits the suppressive effect of RAIG1 on cell invasion and anchorage-independent growth. | PMID 25311788
- Y320 phosphorylation: GDTLYAPySTHFQLQ | process: cell growth, induced | note: Tyrosine phosphorylation inhibits the suppressive effect of RAIG1 on cell invasion and anchorage-independent growth. | PMID 25311788
- Y347 phosphorylation: AHAWPSPyKDYEVKK | process: cell growth, induced | note: Tyrosine phosphorylation inhibits the suppressive effect of RAIG1 on cell invasion and anchorage-independent growth. | PMID 25311788
- Y350 phosphorylation: WPSPYKDyEVKKEGS | process: cell growth, induced | note: Tyrosine phosphorylation inhibits the suppressive effect of RAIG1 on cell invasion and anchorage-independent growth. | PMID 25311788
